MYL11 (myosin light chain, phosphorylatable, fast skeletal muscle)
Signalling relations curated in SPIKE. Organism: Homo sapiens.

- Member of: RLC (muscle) (family)